Pathway figure: Glycosides and UC-related receptors AND transcriptional regulation
Paper: Glycosides as Potential Medicinal Components for Ulcerative Colitis: A Review. Yating Niu, et al. Molecules. 2023 Jul;28(13). PMC10343400, F6
Automatic matches of the figure's words to Homo sapiens gene names (unchecked): TLR4, NLRP3, NQO1

Caption: Glycosides and UC-related receptors AND transcriptional regulation. Paeoniflorin 12, vitexin 6, and baicalin 2 produced relief of UC by reducing TLR4 expression and blocking the TLR4/NF-κB signaling pathway. Glycyrrhizin 15, convallatoxin 20, and naringin 7 produced relief of UC by suppressing the expression of NF-κB via activated PPARγ. Salidroside 10 and naringin 7 produced relief of UC by inhibiting the expression of inflammasome and thereby reducing the release of IL-1β. Punicalagin 8, paeoniflorin 12, pedunculoside 14, liriodendrin 19, baicalin 2, mangiferin 4, polydatin 11, and vitexin 6 produced relief of UC by blocking the NF-κB signaling pathway. Mangiferin 4, polydatin 11, pedunculoside 14, and paeoniflorin 12 produced relief of UC by blocking the MAPK signaling pathway. Asperuloside 13, hyperoside 3, and polydatin 11 produced relief of UC by blocking the Nrf2/HO-1 signaling pathway
